Methylglyoxal degradation in Salmonella arizonae (strain ATCC BAA-731 / CDC346-86 / RSK2980)

Class: Secondary metabolite metabolism

Sub-pathway: (R)-lactate from methylglyoxal
Step 2 of 2: Hydroxyacylglutathione hydrolase, gene gloB (SARI_02741), UniProt A9MPF3, EC 3.1.2.6
  an S-(2-hydroxyacyl)glutathione + H2O = a 2-hydroxy carboxylate + glutathione + H(+) [RHEA:21864]
  Cofactors: Zn(2+)
  Evidence for the pathway: by sequence model
